Organism: Homo sapiens
EC: 2.1.1.220, 2.1.1.-
General function: Involved in tRNA (adenine-N1-)-methyltransferase activity
Specific function: Methyltransferase that catalyzes the formation of N(1)-methyladenine at position 58 (m1A58) in various tRNAs in mitochondrion, including tRNA(Leu) (decephering codons UUA or UUG), tRNA(Lys) and tRNA(Ser) (decephering codons UCA, UCU, UCG or UCC).
Domains: GCD14 (PF08704)

Reactions:
S-Adenosylmethionine + adenine(58) in tRNA = S-Adenosylhomocysteine + N(1)-methyladenine(58) in tRNA (experimental data)

Associated metabolites:
S-Adenosylmethionine; S-Adenosylhomocysteine

Gene Ontology:
Biological process: mitochondrial tRNA methylation; protein homooligomerization
Cellular component: tRNA (m1A) methyltransferase complex; mitochondrion
Function: trna (adenine-n1-)-methyltransferase activity; trna (adenine) methyltransferase activity; trna methyltransferase activity; rna methyltransferase activity; methyltransferase activity; transferase activity, transferring one-carbon groups; transferase activity; catalytic activity
Molecular function: tRNA (adenine-N1-)-methyltransferase activity
Process: trna methylation; rna methylation; rna modification; rna metabolic process; cellular macromolecule metabolic process; macromolecule metabolic process; metabolic process

References:
PMID 14702039, PMID 15815621, PMID 15489334, PMID 11230166

Protein: tRNA (adenine(58)-N(1))-methyltransferase, mitochondrial (gene TRMT61B, UniProt Q9BVS5, HMDBP09048, locus 2p23.2)